Reaction: ATP + Protein-Dithiols + 3-sulfino-L-alanine residue = ADP + Protein-Disulfides + S-hydroxy-L-cysteine residue + phosphate
Mass and charge balanced.
Compounds:
- ATP (MNXM3; chebi:30616), C10H12N5O13P3, charge -4, SMILES NC1=NC=NC2=C1N=CN2[C@@H]1O[C@H](COP(=O)([O-])OP(=O)([O-])OP(=O)([O-])[O-])[C@@H](O)[C@H]1O
- Protein-Dithiols (MNXM680849; seedM:cpd27931), C10H14N4O4S2*4, charge 0, SMILES [*][NH2+][C@@H](C[S-])C(=O)N[C@@H]([*])C(=O)N[C@@H]([*])C(=O)N[C@@H](CS)C([*])=O
- 3-sulfino-L-alanine residue (MNXM727625; chebi:61967), C3H5NO3S*2, charge 0, SMILES [*]N[C@@H](CS(=O)O)C([*])=O
- ADP (MNXM40333; chebi:456216), C10H12N5O10P2, charge -3, SMILES NC1=NC=NC2=C1N=CN2[C@@H]1O[C@H](COP(=O)([O-])OP(=O)([O-])[O-])[C@@H](O)[C@H]1O
- Protein-Disulfides (MNXM680848; seedM:cpd27930), C10H13N4O4S2*4, charge 1, SMILES [*][NH2+][C@H]1CSSC[C@@H](C([*])=O)NC(=O)[C@H]([*])NC(=O)[C@H]([*])NC1=O
- S-hydroxy-L-cysteine residue (MNXM727627; chebi:61973), C3H5NO2S*2, charge 0, SMILES [*]N[C@@H](CSO)C([*])=O
- phosphate (MNXM9; chebi:43474), HO4P, charge -2, SMILES [H]OP(=O)([O-])[O-]

The same reaction in each source database:
- ModelSEED: ATP + peroxiredoxin-(S-hydroxy-S-oxocysteine) + Protein-Dithiols = ADP + Phosphate + peroxiredoxin-(S-hydroxycysteine) + Protein-Disulfides

Names: peroxiredoxin-(S-hydroxy-S-oxocysteine):thiol oxidoreductase [ATP-hydrolysing, peroxiredoxin-(S-hydroxycysteine)-forming]; 1.8.98.2-RXN.c; Srx1; peroxiredoxin-(S-hydroxy-S-oxocysteine) reductase; sulfiredoxin; sulphiredoxin
EC numbers: 1.8.98.2 (sulfiredoxin)
Source identifiers: ModelSEED rxn17368
MetaNetX MNXR173987
